Dacarbazine Drug Metabolism (SMP0130625)

Organism: Homo sapiens
Category: Metabolite Pathway / Metabolic

Summary:
Dacarbazine is a drug that is not metabolized by the human body as determined by current research and biotransformer analysis. Dacarbazine passes through the liver and is then excreted from the body mainly through the kidney.

Proteins:
Solute carrier organic anion transporter family member 1B1 (SLCO1B1, Q9Y6L6)

Compounds and other labels in the diagram:
Dacarbazine; Liver

References:
PMID 29126136, PMID 10358072, PMID 10601278, PMID 10644574